lanosten-3-ol-32-al
Cricetulus griseus, Comparative Toxicogenomics Database, MeSH C032444

Lanosten-3-ol-32-al results in decreased activity of protein:
- HMGCR (PMID 12617470)

Effects on cell and tissue processes:
- lanosten-3-ol-32-al results in decreased sterol biosynthetic process, in Lung, Cell Line (PMID 12617470)
